Equation: caffeine + a ubiquinone + H2O = 1,3,7-trimethylurate + a ubiquinol
Left side:
- caffeine: CHEBI:27732; formula C8H10N4O2, charge 0; SMILES Cn1c(=O)c2c(ncn2C)n(C)c1=O
- a ubiquinone: POLYMER:9565; formula C9H10O4(C5H8)n, charge (0)(0)n; polymer of CHEBI:16389
- H2O [water]: CHEBI:15377; formula H2O, charge 0; SMILES O
Right side:
- 1,3,7-trimethylurate [1,3,7-trimethyluric acid]: CHEBI:691622; formula C8H10N4O3, charge 0; SMILES Cn1c(=O)c2c([nH]c(=O)n2C)n(C)c1=O
- a ubiquinol: POLYMER:9566; formula C9H12O4(C5H8)n, charge (0)(0)n; polymer of CHEBI:17976
Status: approved, chemically balanced.
General form of 1 reaction(s):
- ubiquinone-0 + caffeine + H2O = ubiquinol-0 + 1,3,7-trimethylurate (RHEA:27902)

Enzymes curated in Swiss-Prot (3 proteins, 1 organisms):
- Pseudomonas sp. (strain CBB1): cdhA (D7REY3; physiological direction left-to-right; experimental; PMID:17981969); cdhB (D7REY4; physiological direction left-to-right; experimental; PMID:17981969); cdhC (D7REY5; physiological direction left-to-right; experimental; PMID:17981969)

Literature: PMID:17981969

Enzyme classification: EC 1.17.5.2, caffeine dehydrogenase
Gene Ontology function: GO:0034875 caffeine oxidase activity
Cross-references: MetaCyc RXN-11523; KEGG R07980
Rhea entry RHEA:47148.
